Organism: Saccharomyces cerevisiae S288C
Source: YHTP2008, clusters from affinity purification and mass spectrometry

Subunits:
- AAR2
- BRR1
- BRR2
- BUD31
- CDC40
- CEF1
- CLF1
- CSN12
- CUS1
- CUS2
- CWC2
- CWC22
- CWC23
- DHH1
- DIB1
- ECM2
- HSH155
- HSH49
- ISY1
- LEA1
- LIN1
- LSM1
- LSM2
- LSM4
- LSM5
- LSM6
- LSM7
- LSM8
- LUC7
- MSL1
- MUD1
- NAM8
- PAT1
- PRP11
- PRP19
- PRP21
- PRP24
- PRP28
- PRP3
- PRP31
- PRP38
- PRP39
- PRP4
- PRP40
- PRP42
- PRP43
- PRP45
- PRP46
- PRP6
- PRP8
- PRP9
- RSE1
- SMB1
- SMD1
- SMD2
- SMD3
- SME1
- SMX3
- SNP1
- SNT309
- SNU114
- SNU23
- SNU56
- SNU66
- SNU71
- SPP381
- STO1
- SYF1
- SYF2
- YFL017WA
- YHC1
- YKR022C
- YLR424W
- YLR438CA

Related known complex: mRNA splicing; spliceosome complex; snRNP U5; snRNP U2; snRNP U1; snRNP U6; U4/U6 x U5 tri-snRNP complex; commitment complex; small nucleolar ribonucleoprotein complex

Complex: High-throughput cluster 1